olsalazine
organism not stated, Comparative Toxicogenomics Database, MeSH C032587

Interactions in context:
- olsalazine inhibits the reaction [XDH protein results in increased abundance of Reactive Oxygen Species] (PMID 3840323)
